Possible Homo sapiens genes, matched automatically to the figure's text: LCAT, AN, RET, SON, POTEE

Caption: Changes in the Plasmodium falciparum redox flux network after MB drug action.Notes: Results incorporating the transcription data and experimental mRNA expression data nine hours after incubation with methylene blue are shown. External metabolites are shown as red triangles, internal metabolites as green balls (see above). Enzyme names are written in brown boxes. Thicker arrows represent a stronger pathway flux. With methylene blue there is a shift in redox protection including glutathione reductase. Fluxes change according to utilization of the different pathways in the actual experiment and as a result of MB drug action (thinner and thicker arrows). To avoid cluttering of the picture, some connections to external metabolites are not shown. For full detail on all enzymes, substrates and fluxes calculated see Additional files.
Paper: Analyzing Thiol-Dependent Redox Networks in the Presence of Methylene Blue and Other Antimalarial Agents with RT-PCR-Supported in silico Modeling. J. Zirkel, et al. Bioinform Biol Insights. 2012;6:287-302. PMC3516044, Figure 3
Pathway figure: Changes in the Plasmodium falciparum redox flux network after MB drug action.Notes: Results incorporating the transcription data and experimental mRNA expression data nine hours after incubation with methylene blue are shown
